Pathway figure: Substrate-Specific Allosteric Effects on the Enhancement of CYP17A1 Lyase Efficiency by Cytochrome b5
Paper: Substrate-Specific Allosteric Effects on the Enhancement of CYP17A1 Lyase Efficiency by Cytochrome b5. Yilin Liu, et al. J Am Chem Soc. ;143(10):3729-3733. PMC8848836, SF1

Caption: CYP17A1 Catalytic Cycle Showing a Proposed Lyase Pathway (Black and Red Arrows) for 17-OH PREG through a Peroxoanion Intermediate,, versus the Possibility of C-C Scission Mediated by Compound I (Black and Green Arrows)aaAn analogous scheme applies to 17OH-PROG, with the caveat that the 17-OH hydrogen bond is directed toward the terminal oxygen of the Fe-O-O fragment of the peroxo intermediate.
